Gabunamine
KEGG compound C09193

Properties:
* Formula: C42H50N4O5
* Exact mass: 690.3781
* Mol weight: 690.87

Cross-references:
* CAS: 66086-99-5
* PubChem: 11385
* KNApSAcK: C00001729
* NIKKAJI: J2.455.676J
